A drug

Properties:
- Formula: C21H23NO4S
- Exact mass: 385.1348
- Mol weight: 385.48

Efficacy:
- Antidiarrheal, Enkephalinase inhibitor

Targets:
- MME (CD10)

Pathways of the targets:
- Protein digestion and absorption (hsa04974)

Class:
- Cardiovascular agent
- DG03345  Neprilysin inhibitor

The drug described above: Racecadotril (INN)
KEGG drug D08464
Also called: Tiorfan (TN); Hidrasec (TN)

Classification:
- Anatomical Therapeutic Chemical (ATC) classification > A ALIMENTARY TRACT AND METABOLISM > A07 ANTIDIARRHEALS, INTESTINAL ANTIINFLAMMATORY/ANTIINFECTIVE AGENTS > A07X OTHER ANTIDIARRHEALS > A07XA Other antidiarrheals > A07XA04 Racecadotril
- Drug groups > Cardiovascular agent > DG03345  Neprilysin inhibitor
- Target-based classification of drugs > Peptidases and inhibitors > Metallo peptidases > Family M13 > MME (CD10)

Comment:
- See Ecadotril
- ATC code: A07XA04

Cross-references:
- CAS: 81110-73-8
- PubChem: 96025150
- LigandBox: D08464
